MNXR156326: Efflux of 2-hydroxy-atorvastatin-lactone into portal blood

Reaction: 2-hydroxy-atorvastatin-lactone / ortho-hydroxy-atorvastatin lactone (MNXM744413) [side 1] = 2-hydroxy-atorvastatin-lactone / ortho-hydroxy-atorvastatin lactone (MNXM744413) [side 2]
Mass and charge balanced. Transport between compartments.
Compounds:
- 2-hydroxy-atorvastatin-lactone / ortho-hydroxy-atorvastatin lactone (MNXM744413; biggM:2hatvlac), C33H33FN2O5, charge 0, SMILES CC(C)C1=C(C(=O)NC2=CC=CC=C2O)C(C2=CC=CC=C2)=C(C2=CC=C(F)C=C2)N1CCC1CC(O)CC(=O)O1

The same reaction in each source database:
- BiGG 2HATVLACtep (Efflux of 2-hydroxy-atorvastatin-lactone into portal blood): 2-hydroxy-atorvastatin-lactone / ortho-hydroxy-atorvastatin lactone [extracellular] = 2-hydroxy-atorvastatin-lactone / ortho-hydroxy-atorvastatin lactone [cytosol]
- BiGG EX_2hatvlac_e (Exchange reaction for 2-hydroxy-atorvastatin-lactone in portal blood): 2-hydroxy-atorvastatin-lactone / ortho-hydroxy-atorvastatin lactone [model boundary] = 2-hydroxy-atorvastatin-lactone / ortho-hydroxy-atorvastatin lactone [extracellular]
- VMH 2HATVLACte: 2-hydroxy-atorvastatin-lactone / ortho-hydroxy-atorvastatin lactone [cytosol] => 2-hydroxy-atorvastatin-lactone / ortho-hydroxy-atorvastatin lactone [extracellular]
- VMH 2HATVLACtep: 2-hydroxy-atorvastatin-lactone / ortho-hydroxy-atorvastatin lactone [cytosol] => 2-hydroxy-atorvastatin-lactone / ortho-hydroxy-atorvastatin lactone [extracellular]
- VMH 2HATVLACtepp: 2-hydroxy-atorvastatin-lactone / ortho-hydroxy-atorvastatin lactone [cytosol] => 2-hydroxy-atorvastatin-lactone / ortho-hydroxy-atorvastatin lactone [periplasm]
- VMH 2HATVLACtex: 2-hydroxy-atorvastatin-lactone / ortho-hydroxy-atorvastatin lactone [extracellular] => 2-hydroxy-atorvastatin-lactone / ortho-hydroxy-atorvastatin lactone [periplasm]
